Organism: Pseudomonas aeruginosa PAO1
Location: Cytoplasmic
General function: metabolic process
Specific function: oxidoreductase activity

Reactions
PAMDB110539 => PAMDB110541

Gene Ontology
Function: oxidoreductase activity
Process: metabolic process

Protein: probable short-chain dehydrogenase (PA4389)